Inactive rhomboid protein 1 (gene RHBDF1, UniProt Q6PIX5, HMDBP13434); also called iRhom1, Epidermal growth factor receptor-related protein, Rhomboid family member 1

Organism: Mus musculus
Specific function: Regulates ADAM17 protease, a sheddase of the epidermal growth factor (EGF) receptor ligands and TNF, thereby plays a role in sleep, cell survival, proliferation, migration and inflammation. Does not exhibit any protease activity on its own.
Domains: Rhomboid (PF01694), Rhomboid_SP (PF12595)

Associated metabolites:
Epidermal growth factor

Gene Ontology:
Biological process: regulation of proteasomal protein catabolic process; cell migration; regulation of protein secretion; negative regulation of protein secretion; regulation of epidermal growth factor receptor signaling pathway; cell proliferation; proteolysis
Cellular component: endoplasmic reticulum membrane; Golgi membrane; integral to membrane

References:
PMID 15489334, PMID 8318735, PMID 21183079, PMID 19468303, PMID 21439629, PMID 11157800